Selenocysteinyl-tRNA(Sec) biosynthesis in Helicobacter pylori (strain HPAG1)

Class: Aminoacyl-tRNA biosynthesis

Sub-pathway: L-seryl-tRNA(Sec) from L-serine and tRNA(Sec)
Step 1 of 1: Serine--tRNA ligase, gene serS (HPAG1_1433), UniProt Q1CRC2, EC 6.1.1.11
  tRNA(Ser) + L-serine + ATP = L-seryl-tRNA(Ser) + AMP + diphosphate + H(+) [RHEA:12292]
  tRNA(Sec) + L-serine + ATP = L-seryl-tRNA(Sec) + AMP + diphosphate + H(+) [RHEA:42580]
  Location: Cytoplasm
  Evidence for the pathway: by sequence model
